Target: AKAP13
Organism: Homo sapiens
Identifier: Q12802
Protein name: A-kinase anchor protein 13

Regulation collected from pathway and interaction resources:
- PRKACA (cAMP-dependent protein kinase catalytic subunit alpha) activates (majority of sources) or inhibits AKAP13 [HINT, HPRD, PhosphoSite, SIGNOR, iPTMnet, phosphoELM; PMID 15383279, 35271311, 15229649, 15324660]
- GNA12 (Guanine nucleotide-binding protein subunit alpha-12) activates AKAP13 [Cui2007, HPRD, SIGNOR, Wang; PMID 11546812, 14636890]
- MYC (Myc proto-oncogene protein) inhibits AKAP13 [SPIKE; PMID 17093053]
- Signalling regulators without a cited paper, each activates AKAP13: ATF6B, GNA13 [KEGG]; LPAR1, LPAR2, LPAR3 [Wang]
- Signalling regulators without a cited paper, each acts on AKAP13: PRKCA, PRKCH, PRKD1 [PhosphoPoint]; PRKX, PRKY [HPRD, PhosphoSite, phosphoELM]
- AR (Androgen receptor) regulates transcription of AKAP13 [HTRIdb, PAZAR, ReMap, DoRothEA confidence B; PMID 20610535]
- CTNNB1 (Catenin beta-1) induces transcription of AKAP13 [TFactS; PMID 12782598]
- FOXP3 (Forkhead box protein P3) regulates transcription of AKAP13 [HTRIdb; PMID 20554955]
- Phosphorylation at Ser1565 by PRKACA [HPRD, PhosphoSite, SIGNOR, phosphoELM; PMID 15229649]; PRKX [HPRD, PhosphoSite, phosphoELM]; PRKY [HPRD, PhosphoSite, phosphoELM]
- Phosphorylation at Ser2733 by PRKACA [PhosphoSite, SIGNOR; PMID 15383279]
- Phosphorylation at Ser2737 by PRKACA [PhosphoSite, phosphoELM]; PRKX [PhosphoSite, phosphoELM]; PRKY [PhosphoSite, phosphoELM]
- Binding partners, no direction known: CTNNAL1 [HPRD, Lit-BM-17; PMID 12270917]; MAP1LC3A [InnateDB, Lit-BM-17; PMID 19696020]; PRKAR2A [BioGRID, Cui2007, DIP, HINT, HPRD, Wang; PMID 1618839, 7929081, 15383279, 12672969]; RANBP2 [SPIKE; PMID 20936779]; YWHAB [DOMINO, HINT, HPRD, IntAct, SPIKE; PMID 15324660, 15691829, 17353931, 33961781, 35271311, 15229649]; YWHAG [DOMINO, HINT, HPRD, IntAct, Lit-BM-17; PMID 15324660, 17353931, 33961781, 35271311]; YWHAZ [HINT, HPRD, IntAct, SPIKE; PMID 15161933, 33961781, 35271311, 15229649]

Intercellular roles and location: intracellular
NetPath pathways: Thymic stromal lymphopoietin (TSLP)